MNXR121223: N-terminal methionine N(alpha)-acetyltransferase NatE

Reaction: acetyl-CoA (MNXM1104266) + N-terminal L-methionyl-L-threonine residue (MNXM163492) = N-terminal N(alpha)-acetyl-L-methionyl-L-threonine residue (MNXM163508) + CoA (MNXM727276)
Not balanced or not checked.
EC numbers: 2.3.1.258 (N-terminal methionine N(alpha)-acetyltransferase NatE)

The same reaction in each source database:
- MetaCyc RXN-17871: acetyl-CoA + an N-terminal-L-methionyl-L-threonyl-[protein] => an N-terminal Nalpha-acetyl-L-methionyl-L-threonyl-[protein] + coenzyme A + H+
